Pathway figure: Physiological, Genomic and Transcriptomic Analyses Reveal the Adaptation Mechanisms of Acidiella bohemica to Extreme Acid Mine Drainage Environments
Paper: Physiological, Genomic and Transcriptomic Analyses Reveal the Adaptation Mechanisms of Acidiella bohemica to Extreme Acid Mine Drainage Environments. Shu-ning Ou, et al. Front Microbiol. 2021;12:705839. PMC8298002, F5
Possible Homo sapiens genes, matched automatically to the figure's text: AIR, FTH1, ARSA

Caption: Metabolic abilities associated with putative iron utilization pathway (green), stress response (blue), and other metal transporters (yellow) of A. bohemica based on the genes predicted from its draft genome.
